Automatic matches of the figure's words to Homo sapiens gene names (unchecked): SPOP, SMO, KIF7, SUFU, MOS, SCUBE2, GRK2, GLI3, GLI2, CDON, GAS1, BOC

Caption: The hedgehog signaling pathway, where the left side of the figure represents the off state of the pathway due to PTCH inhibiting SMO, and the right side represents the on state when the pathway is activated by Hh protein binding to PTCH allowing SMO to function. (Created with BioRender.com)
Paper: Pharmacology of Veratrum californicum Alkaloids as Hedgehog Pathway Antagonists. Madison L. Dirks, et al. Pharmaceuticals (Basel). 2024 Jan;17(1). PMC10821092, F1
Pathway figure: Pharmacology of Veratrum californicum Alkaloids as Hedgehog Pathway Antagonists
